The Cell Shape-determining MreBCD (MreBCD) Family (TC 9.B.157)
============================================================

Transporter Classification Database family. Class 9: Incompletely Characterized Transport Systems; subclass 9.B: Putative transport proteins.

The minCD/mreBCD genes together comprise an operon (Levin et al. 1992).The MreB (also called FtsA) proteins of Escherichia coli, Bacillus subtilis and Caulobacter crescentus form actin-like cables lying beneath the cell surface (Soufo and Graumann 2003). These MreB proteins are homologous to Hsp70 chaparone proteins (TC# 1.A.33) and distantly related to exopolyphosphatases andPpx/GppA family phosphatases. The cables are required to guide longitudinal cell wall synthesis, and their absence leads to merodiploid spherical and inflated cells prone to cell lysis. In B. subtilis, E. coli and C. crescentus, the mreB gene is essential. E. coli cells depleted of mreBCD became spherical, enlarged and finally lyse. Depletion of each mre gene separately conferred similar gross changes in cell morphology and viability. Thus, the three proteins encoded by mreBCD are all essential and function in the same morphogenetic pathway. Interestingly, the presence of a multicopy plasmid carrying the ftsQAZ genes suppressed the lethality of deletions in the mre operon (Kruse et al. 2005). The MreC and MreD proteins associate with the cell membrane, and MreC interacts with both MreB and MreD. Thus, the E. coli MreBCD complex forms an essential membrane-bound complex. While MreB has 0 TMSs, MreC has 1 N-terminal TMS, and MreD has 5 or 6 TMSs. It has been proposed that the membrane-associated MreBCD complex directs longitudinal cell wall synthesis in a process essential to maintain cell morphology (Kruse et al. 2005). The Bacillus halodurans MreD is similar in sequence to members of ABC sub-family 3.A.1.26 in TCDB, warranting inclusion of MreBCD in TCDB. No direct evidence implicates MreD in transport.